mutansucrase
Rhea reaction RHEA:59092

Enzyme classification: EC 2.4.1.372, mutansucrase
Equation: [(1->3)-alpha-D-glucosyl](n) + sucrose = [(1->3)-alpha-D-glucosyl](n+1) + D-fructose
Left side:
- [(1->3)-alpha-D-glucosyl](n): POLYMER:11150; formula H2O(C6H10O5)n, charge (0)(0)n; polymer of CHEBI:28100
- sucrose: CHEBI:17992; formula C12H22O11, charge 0; SMILES OC[C@H]1O[C@@](CO)(O[C@H]2O[C@H](CO)[C@@H](O)[C@H](O)[C@H]2O)[C@@H](O)[C@@H]1O
Right side:
- [(1->3)-alpha-D-glucosyl](n+1): POLYMER:11151; formula H2O(C6H10O5)n+1, charge (0)(0)n+1; polymer of CHEBI:28100
- D-fructose [D-fructofuranose]: CHEBI:37721; formula C6H12O6, charge 0; SMILES OC[C@H]1OC(O)(CO)[C@@H](O)[C@@H]1O
Status: approved, chemically balanced.
Cross-references: MetaCyc RXN-20085; KEGG R12527

Literature: PMID:27469976, PMID:7545511
